CAZyme families acting on peptidoglycan

Family to substrate map curated by dbCAN from CAZy.

GH22: lysozyme type i (EC 3.2.1.17)
CE4: LPS deacetylase (EC 3.5.1.-)
CE4: Poly-_-1,6-N-acetylglucosamine deacetylase (EC 3.5.1.-)
GH102: peptidoglycan lytic transglycosylase (EC 4.2.2.29)
GH103: peptidoglycan lytic transglycosylase (EC 4.2.2.29)
GH104: peptidoglycan lytic transglycosylase (EC 4.2.2.29)
GH108: N-acetylmuramidase (EC 3.2.1.17)
GH170: 6-phospho-N-acetylmuramidase (EC 3.2.1.-)
GH171: peptidoglycan beta-N-acetylmuramidase (EC 3.2.1.92)
GH18: peptidoglycan hydrolase with endo-beta-N-acetylglucosaminidase specificity (EC 3.2.1.-)
GH184: peptidoglycan beta-N-acetylmuramidase (EC 3.2.1.17)
GH19: lysozyme (EC 3.2.1.17)
GH22: lysozyme type C (EC 3.2.1.17)
GH23: lysozyme type G (EC 3.2.1.17)
GH23: peptidoglycan lyase ( also known in the literature as peptidoglycan lytic transglycosylase) (EC 4.2.2.29)
GH24: lysozyme (EC 3.2.1.17)
GH25: lysozyme (EC 3.2.1.17)
GH3: beta-N-acetylglucosaminide phosphorylases (EC 2.4.1.-)
GH73: peptidoglycan hydrolase with endo-beta-N-acetylglucosaminidase specificity (EC 3.2.1.-)
GT119: peptidoglycan glycosyltransferase (EC 2.4.1.129)
CE4: Peptidoglycan N-acetylglucosamine deacetylase (EC 3.5.1.104)
PL9: thiopeptidoglycan lyase (EC 4.2.2.-)